MYO7A (Homo sapiens): relations recorded in Comparative Toxicogenomics Database
Pathway Commons computed the links between genes from records about chemicals. Many just mean that two genes share a chemical or a treatment in the cited papers.

MYO7A has its expression controlled by NOG [PMID 27188386].
MYO7A is affected by Aflatoxin B2 alpha [PMID 30157460]; Arsenic [PMID 25304211]; CGP 52608 [PMID 28238834]; N(alpha)-methyl-L-tryptophan [PMID 31054353]; N-Nitrosopyrrolidine [PMID 32234424]; aflatoxin B1 [PMID 22100608, 30157460]; amphotericin B [PMID 28534445]; asbestos [PMID 17297452]; benzo[a]pyrene [PMID 22316170, 27901495, 30157460, 32234424]; bisphenol A [PMID 31601247]; cadmium atom [PMID 33559965]; caffeine [PMID 35688186]; cisplatin [PMID 27392435]; dorsomorphin [PMID 27188386]; fulvestrant [PMID 31601247]; methylisothiazolinone [PMID 31629900]; ozone [PMID 35430440]; quercetin [PMID 21632981]; trichostatin A [PMID 24935251]; valproic acid [PMID 23179753, 24383497, 26272509, 27188386].
MYO7A is in a complex with RORA.